Reaction: hydrogen sulfide (MNXM1366460) + CO2 (MNXM13) + H(+) (MNXM1) = carbonyl sulfide (MNXM2984) + H2O (WATER)
Mass and charge balanced.
Compounds:
- hydrogen sulfide (MNXM1366460; chebi:29919), HS, charge -1, SMILES [H][S-]
- CO2 (MNXM13; chebi:16526), CO2, charge 0, SMILES O=C=O
- H(+) (MNXM1; mnx:PROTON), H, charge 1, SMILES [H+]
- carbonyl sulfide (MNXM2984; chebi:16573), COS, charge 0, SMILES O=C=S
- H2O (WATER; mnx:WATER), H2O, charge 0, SMILES [H]O[H]

The same reaction in each source database:
- KEGG: Carbonyl sulfide + H2O <=> CO2 + Hydrogen sulfide
- MetaCyc: carbonyl sulfide + H2O => CO2 + hydrogen sulfide
- Rhea: carbonyl sulfide + H2O = hydrogen sulfide + CO2 + H(+)
- SABIO-RK: H2O + Carbonyl sulfide = CO2 + Hydrogen sulfide
- ModelSEED: H2O + Carbonyl sulfide = CO2 + H+ + H2S

Names: carbonyl-sulfide hydrogen-sulfide-lyase (decarboxylating); RXN-1901.c; carbon disulfide hydrolase; carbonyl sulfide hydrolase
EC numbers: 3.13.1.5 (carbon disulfide hydrolase); 3.13.1.7 (carbonyl sulfide hydrolase)
Source identifiers: KEGG R10535, MetaCyc RXN-1901, Rhea 38151, SABIO-RK 14362, ModelSEED rxn23755
MetaNetX MNXR113866
